ArsR regulon
Staphylococcus aureus subsp. aureus N315, RegPrecise 3

Biological process: Arsenic resistance
Effector: Arsenate; Arsenite
Regulator family: ArsR
Regulator locus tag: SAP016, SA1591
Regulog: ArsR - Staphylococcaceae
Regulator type: Transcription factor
Regulation mode: repressor
Size: 5 genes in 2 operons
Method: comparative genomics reconstruction; positions are relative to the first gene's start codon

Regulated operons:
- arsR-arsB. Sites: AATATAGACATTCATCTATATA at -56 (score 6.2); TATATAGATGATAATCTATTTA at -40 (score 6.9). Genes: arsR (SA1591): arsenical resistance operon repressor; arsB (SA1592): arsenic efflux pump protein.
- arsR-arsB-arsC. Sites: AACATAGACAATAATCTATATA at -57 (score 6.1); TATATAGATGTTAATCTATTTA at -41 (score 6.7). Genes: arsR (SAP016): arsenical resistance operon repressor; arsB (SAP017): arsenic efflux pump protein; arsC (SAP018): arsenate reductase.
